EC 3.2.1.3: glucan 1,4-alpha-glucosidase (BRENDA) (part 4 of 16)

Protein in Rhizopus arrhizus: studied in [Abe 1985, Manjunath 1983, Yamasaki 1991, Chou 2006, Norouzian 2005, Shiraga 2004, Fukuda 2008, Kumar 2009, Yamamoto 2013]; amyA (Q2VC81) [Liu 2007a, Chu 2014]; P07683 [Kotaka 2008]; integration of the glucoamylase gene from Rhizopus oryzae into genome of Saccharomyces cerevisiae [Yamada 2009]; two enzymes AmyC and AmyD, genes amyC or amyD [Mertens 2010]
Reaction and mechanism in Rhizopus arrhizus: (alpha-D-glucopyranosyl-(1-4))n-alpha-D-glucopyranose + H2O = (alpha-D-glucopyranosyl-(1-4))n-1-alpha-D-glucopyranose + beta-D-glucopyranose (structure-function relationship, ligand binding) [Chou 2006]; (alpha-D-glucopyranosyl-(1-4))n-alpha-D-glucopyranose + H2O = (alpha-D-glucopyranosyl-(1-4))n-1-alpha-D-glucopyranose + beta-D-glucopyranose (cleavage of alpha-1,4-linkages is preferred to cleavage of alpha-1,6-linkages) [Norouzian 2005]
Natural substrates and products in Rhizopus arrhizus: starch + H2O -> starch + beta-D-glucose [Chou 2006]; starch + H2O -> beta-D-glucose + ? (the starch binding domain of glucoamylase plays an active role in hydrolyzing raw starch and supports the enzyme adsorption to the cell wall where local increase of enzyme concentration may result in enhanced glucose flow to the cell) [Norouzian 2005]; starch + H2O -> starch + beta-D-glucose (the enzyme is required for degradation of raw starch) [Norouzian 2005]; starch + H2O -> beta-D-glucose + ? (glucoamylase is an exo-amylolytic enzyme that cleaves alpha-1,4-linked and alpha-1,6-linked glucose from starch) [Fukuda 2008]
Substrates and products in Rhizopus arrhizus: amylopectin + H2O -> D-glucose + ? [Abe 1985, Manjunath 1983]; glycogen + H2O -> beta-D-glucose + glycogen [Abe 1985]; isomaltose + H2O -> glucose [Abe 1985, Manjunath 1983]; maltoheptaose + H2O -> ? [Abe 1985]; maltohexaose + H2O -> ? [Abe 1985]; maltopentaose + H2O -> ? [Abe 1985, Manjunath 1983]; maltose + H2O -> 2 glucose [Abe 1985, Manjunath 1983]; maltotetraose + H2O -> ? [Abe 1985, Manjunath 1983, Yamasaki 1991]; maltotriose + H2O -> maltose + glucose [Abe 1985, Manjunath 1983]; panose + H2O -> ? [Abe 1985, Manjunath 1983]; pullulan + H2O -> beta-D-glucose + pullulan [Abe 1985]; amylodextrin + H2O -> ? (amylodextrin DP-15) [Manjunath 1983]; amylose + H2O -> glucose + ? [Manjunath 1983, Yamasaki 1991]; dextrin + H2O -> ? (beta-limit dextrin) [Manjunath 1983]; glycogen + H2O -> glucose + ? [Yamasaki 1991]; starch + H2O -> glucose + ? (soluble) [Yamasaki 1991]; alpha-cyclodextrin + H2O -> alpha-cyclodextrin + beta-D-glucose [Chou 2006]; beta-cyclodextrin + H2O -> beta-cyclodextrin + beta-D-glucose [Chou 2006]; gamma-cyclodextrin + H2O -> gamma-cyclodextrin + beta-D-glucose [Chou 2006]; isomaltotriose + H2O -> ? + beta-D-glucose [Chou 2006]; maltoheptaose + H2O -> maltohexaose + D-glucose [Chou 2006]; maltohexaose + H2O -> maltopentaose + D-glucose [Chou 2006, Mertens 2010]; maltopentaose + H2O -> maltotetraose + beta-D-glucose [Chou 2006, Mertens 2010]; maltotriose + H2O -> maltose + beta-D-glucose [Chou 2006]; starch + H2O -> beta-D-glucose + ? (the enzyme hydrolyzes alpha-1,4 glycosidic linkages in raw, sparsely soluble or soluble starches and related oligosaccharides with the inversion of the anomeric configuration to produce beta-glucose) [Norouzian 2005]; starch + H2O -> starch + beta-D-glucose [Norouzian 2005]; starch + H2O -> starch + beta-D-glucose (cooked corn starch) [Shiraga 2004]; starch + H2O -> beta-D-glucose + ? [Fukuda 2008]; the enzyme contains a carbohydrate-binding module, which functions independently to assist the carbohydrate-active enzyme, structure of a family 21 CBM from the starch-binding domain of Rhizopus oryzae glucoamylase, RoCBM21, determined by NMR spectroscopy [Liu 2007a]; p-nitrophenyl-alpha-D-glucopyranoside + H2O -> p-nitrophenol + D-glucose [Kumar 2009]; maltose + H2O -> beta-D-glucose + D-glucose [Mertens 2010]; maltotetraose + H2O -> maltotriose + beta-D-glucose [Mertens 2010]; maltotriose + 2 H2O -> 3 beta-D-glucose [Mertens 2010]; soluble starch + H2O -> beta-D-glucose + ? [Mertens 2010]
Metals and ions in Rhizopus arrhizus: Mg2+ [Fukuda 2008]; Ba2+ (stimulates activity) [Kumar 2009]; Ca2+ (stimulates activity) [Kumar 2009]; Co2+ (stimulates activity) [Kumar 2009]; Cu2+ (inhibitor and activator) [Kumar 2009]; Fe2+ (stimulates activity) [Kumar 2009]; Mg2+ (stimulates activity) [Kumar 2009]; Mn2+ (inhibitor and activator) [Kumar 2009]; Na+ (stimulates activity) [Kumar 2009]; Sn2+ (stimulates activity) [Kumar 2009]; Zn2+ (inhibitor and activator) [Kumar 2009]
Inhibitors (-) in Rhizopus arrhizus: Hg2+ (5 mM, 70% inhibition) [Yamasaki 1991]; 1,2,7-trihydroxyindolizidine [Kumar 2009]; 1,7-dihydroxyindolizidine [Kumar 2009]; 1-deoxynojirimycin [Kumar 2009]; 2-Amino-2-ethyl-1,3-propanediol [Kumar 2009]; 2-epilentiginosine [Kumar 2009]; 4-chloromercuribenzoate [Kumar 2009]; Ag+ [Kumar 2009]; Al3+ [Kumar 2009]; alpha-cyclodextrin [Kumar 2009]; amino alcohols [Kumar 2009]; beta-cyclodextrin [Kumar 2009]; Ca2+ [Kumar 2009]; castanospermine [Kumar 2009]; Cd2+ [Kumar 2009]; Cu2+ [Kumar 2009]; EDTA [Kumar 2009]; Fe3+ [Kumar 2009]; gamma-cyclodextrin [Kumar 2009]; Guanidine-HCl [Kumar 2009]; Hg2+ [Kumar 2009]; iodoacetate [Kumar 2009]; lentiginosine [Kumar 2009]; maltitol [Kumar 2009]; Mn2+ [Kumar 2009]; N-bromosuccinimide [Kumar 2009]; Ni2+ [Kumar 2009]; Pb2+ [Kumar 2009]; trestatin [Kumar 2009]; Tris [Kumar 2009]; Urea [Kumar 2009]; Zn2+ [Kumar 2009]; maltotriose (substrate inhibition of AmyC) [Mertens 2010]; AmyC, but not AmyD, exhibits substrate inhibition, the Ki for substrate inhibition decreases with increasing length of the oligosaccharides. AmyC accumulates an enzyme maltose-maltotriose dead-end complex in the steady state, kinetics and modelling, overview [Mertens 2010]
KM in Rhizopus arrhizus: 0.1 mM for maltoheptaose (enzyme form GII) [Abe 1985]; 0.11 mM for maltohexaose (enzyme form GII) [Abe 1985]; 0.11 mM for maltoheptaose (enzyme form GI) [Abe 1985]; 0.12 mM for maltohexaose (enzyme form GI) [Abe 1985]; 0.14 mM for maltopentaose (enzyme form GII) [Abe 1985]; 0.15 mM for maltoheptaose (enzyme form GIII) [Abe 1985]; 0.16 mM for maltopentaose (enzyme form GI) [Abe 1985]; 0.16 mM for maltohexaose (enzyme form GIII) [Abe 1985]; 0.17 mM for maltopentaose (enzyme form GIII) [Abe 1985]; 0.21 mM for maltotetraose (enzyme form GII) [Abe 1985]; 0.23 mM for maltotetraose (enzyme form GI) [Abe 1985]; 0.26 mM for maltotetraose (enzyme form GIII) [Abe 1985]; 0.3 mM for amylopectin (enzyme form GIII) [Abe 1985]; 0.57 mM for maltotriose (enzyme form GII) [Abe 1985]; 0.59 mM for maltotriose (enzyme form GI) [Abe 1985]; 0.64 mM for maltotriose (enzyme form GIII) [Abe 1985]; 0.8 mM for glycogen (glycogen from rabbit liver, enzyme form GIII) [Abe 1985]; 1.8 mM for glycogen (glycogen from oyster, enzyme form GIII) [Abe 1985]; 1.9 mM for maltose (enzyme form GI or GII) [Abe 1985]; 2 mM for maltose (enzyme form GIII) [Abe 1985]; 6.1 mM for amylopectin (enzyme form GI) [Abe 1985]; 7.4 mM for amylopectin (enzyme form GII) [Abe 1985]; 13 mM for panose (enzyme form GII) [Abe 1985]; 14 mM for panose (enzyme form GI or GIII) [Abe 1985]; 18 mM for pullulan (enzyme form GIII) [Abe 1985]; 40 mM for isomaltose (enzyme form GIII) [Abe 1985]; 47 mM for isomaltose (enzyme form GI or GII) [Abe 1985]; 210 mM for glycogen (glycogen from oyster, enzyme form GI) [Abe 1985]; 240 mM for glycogen (glycogen from rabbit liver, enzyme form GI) [Abe 1985]; 250 mM for glycogen (glycogen from oyster, enzyme form GII) [Abe 1985]; 300 mM for glycogen (glycogen from rabbit liver, enzyme form GII) [Abe 1985]; ligand binding kinetics, wild-type enzyme and mutants [Chou 2006]; steady-state and pre-steady-state kinetic measurements using maltooligosacchrides as substrates, analysis and modelling, overview [Mertens 2010]; 0.224 mM for maltopentaose (recombinant AmyC, pH 5.5, 40°C) [Mertens 2010]; 0.276 mM for maltotetraose (recombinant AmyC, pH 5.5, 40°C) [Mertens 2010]; 0.287 mM for maltohexaose (recombinant AmyC, pH 5.5, 40°C) [Mertens 2010]; 0.487 mM for maltotriose (recombinant AmyC, pH 5.5, 40°C) [Mertens 2010]; 0.53 mM for maltose (recombinant AmyC, pH 5.5, 40°C) [Mertens 2010]; 0.62 mM for maltohexaose (recombinant AmyD, pH 5.5, 40°C) [Mertens 2010]; 0.93 mM for maltopentaose (recombinant AmyD, pH 5.5, 40°C) [Mertens 2010]
KM in Rhizopus arrhizus: 1.51 mM for maltotetraose (recombinant AmyD, pH 5.5, 40°C) [Mertens 2010]; 1.88 mM for maltotriose (recombinant AmyD, pH 5.5, 40°C) [Mertens 2010]; 3.78 mM for maltose (recombinant AmyD, pH 5.5, 40°C) [Mertens 2010]
kcat in Rhizopus arrhizus: 6.08 s-1 for maltose (recombinant AmyD, pH 5.5, 40°C) [Mertens 2010]; 9.3 s-1 for maltose (recombinant AmyC, pH 5.5, 40°C) [Mertens 2010]; 19.5 s-1 for maltotriose (recombinant AmyD, pH 5.5, 40°C) [Mertens 2010]; 35.1 s-1 for soluble starch (recombinant AmyD, pH 5.5, 40°C) [Mertens 2010]; 38.4 s-1 for maltohexaose (recombinant AmyD, pH 5.5, 40°C) [Mertens 2010]; 40 s-1 for maltotetraose (recombinant AmyD, pH 5.5, 40°C) [Mertens 2010]; 43.8 s-1 for maltopentaose (recombinant AmyD, pH 5.5, 40°C) [Mertens 2010]; 54.7 s-1 for maltotriose (recombinant AmyC, pH 5.5, 40°C) [Mertens 2010]; 58.2 s-1 for soluble starch (recombinant AmyC, pH 5.5, 40°C) [Mertens 2010]; 71.1 s-1 for maltotetraose (recombinant AmyC, pH 5.5, 40°C) [Mertens 2010]; 71.3 s-1 for maltohexaose (recombinant AmyC, pH 5.5, 40°C) [Mertens 2010]; 73.7 s-1 for maltopentaose (recombinant AmyC, pH 5.5, 40°C) [Mertens 2010]
kcat/KM in Rhizopus arrhizus: 1.61 mM-1 s-1 for maltose (recombinant AmyD, pH 5.5, 40°C) [Mertens 2010]; 10.4 mM-1 s-1 for maltotriose (recombinant AmyD, pH 5.5, 40°C) [Mertens 2010]; 17.5 mM-1 s-1 for maltose (recombinant AmyC, pH 5.5, 40°C) [Mertens 2010]; 26.5 mM-1 s-1 for maltotetraose (recombinant AmyD, pH 5.5, 40°C) [Mertens 2010]; 46.9 mM-1 s-1 for maltopentaose (recombinant AmyD, pH 5.5, 40°C) [Mertens 2010]; 61.9 mM-1 s-1 for maltohexaose (recombinant AmyD, pH 5.5, 40°C) [Mertens 2010]; 112 mM-1 s-1 for maltotriose (recombinant AmyC, pH 5.5, 40°C) [Mertens 2010]; 248 mM-1 s-1 for maltohexaose (recombinant AmyC, pH 5.5, 40°C) [Mertens 2010]; 257 mM-1 s-1 for maltotetraose (recombinant AmyC, pH 5.5, 40°C) [Mertens 2010]; 329 mM-1 s-1 for maltopentaose (recombinant AmyC, pH 5.5, 40°C) [Mertens 2010]
Specific activity in Rhizopus arrhizus: enzyme activity of different recombinant constructs in Saccharomyces cerevisiae cultures, overview [Fukuda 2008]; value is 15.8 U/g-wet-cell, strain MT8-1SS [Yamada 2009]; value is 41.1 U/g-wet-cell, strain NBRC1440SS [Yamada 2009]; value is 55.4 U/g-wet-cell, strain MN8140SS [Yamada 2009]
Function in Rhizopus arrhizus: physiological function (glucoamylase enzymes catalyze hydrolysis of alpha(1-4) glycosidic bonds to release D-glucose residues from the non-reducing ends of starch and oligosaccharides. Glucoamylase also has limited ability to release D-glucose residues by promoting hydrolysis of alpha(1-6) linkages of amylopectin) [Mertens 2010]
Localisation in Rhizopus arrhizus: cell wall (the enzyme is adsorbed to the cell wall) [Norouzian 2005]; extracellular [Norouzian 2005]
Source tissue in Rhizopus arrhizus: mycelium [Yamasaki 1991]; culture conditions for enzyme production, overview [Norouzian 2005]
Post-translational modification in Rhizopus arrhizus: glycoprotein [Abe 1985, Norouzian 2005, Kumar 2009, Mertens 2010]; proteolytic modification (enzyme form GI and GII are transformed products of enzyme form GIII due to the limited action of proteases and glucosidases. GII is formed from GIII upon the release of a peptide portion of approximately 8000 Da. Enzyme form GI is formed from enzyme form GII and GIII on the removal of both peptide and carbohydrate chains and/or glycopeptide fragments) [Abe 1985]; glycoprotein (enzyme contains 32 mol of carbohydrate per mol of enzyme) [Manjunath 1983]; glycoprotein (carbohydrate groups seem to play an important role in stabilizing the structure against inactivation by heat and storage) [Manjunath 1983]; glycoprotein (enzyme contains 89 mol of carbohydrate per mol of enzyme) [Manjunath 1983]; glycoprotein (O-glycosylation) [Norouzian 2005]
Variants in Rhizopus arrhizus: W47A (site-directed mutagenesis, the mutant shows altered kinetics and starch binding compared to the wild-type enzyme) [Chou 2006]; Y32A (site-directed mutagenesis, the mutant shows altered kinetics and starch binding compared to the wild-type enzyme) [Chou 2006]; Y32A/Y47A (site-directed mutagenesis, the mutant shows altered kinetics and starch binding compared to the wild-type enzyme) [Chou 2006]; improvement of enzyme for inductrial applications [Norouzian 2005]; use of cell surface engineering to display Rhizopus oryzae glucoamylase on the cell surface of yeast Saccharomyces cerevisiae, improvement in enzymatic desizing of starched cotton cloth using yeast codisplaying glucoamylase and cellulose-binding domain, overview [Fukuda 2008]
Subunits in Rhizopus arrhizus: x * 70000, enzyme form GII, SDS-PAGE [Abe 1985]; x * 78000, enzyme form GIII, SDS-PAGE [Abe 1985]; x * 61000, enzyme form GI, SDS-PAGE [Abe 1985]; monomer [Manjunath 1983]; monomer (1 * 61000, SDS-PAGE) [Yamasaki 1991]; secondary structure analysis, the enzyme contains a family 21 carbohydrate-binding module involving residues W47, Y83, and Y93, the enzyme consists of a catalytic domain and a starch binding domain connected by an O-glycosylated peptide linker located at the N-terminus, molecular modelling, structure-function relatioship [Chou 2006]; the enzyme consists of a catalytic domain and a starch binding domain connected by an O-glycosylated peptide linker located at the N-terminus [Norouzian 2005]; fungal glucoamylases contain up to 7 subsites for substrate binding with highly varying affinity, the enzymes have two domains, namely a catalytic domain and a starch binding domain, the two domains are connected by an O-glycosylated polypeptide linker located at the N-terminus [Norouzian 2005]; fungal glucoamylases contain up to 7 subsites for substrate bindingwith highly varying affinity, the enzymes have two domains, namely a catalytic domain and a starch binding domain, the two domains are connected by an O-glycosylated polypeptide linker located at the N-terminus [Norouzian 2005]; the enzyme contains a carbohydrate-binding module, which functions independently to assist the carbohydrate-active enzyme, structure of a family 21 CBM from the starch-binding domain of Rhizopus oryzae glucoamylase, RoCBM21, determined by NMR spectroscopy, CBM has a beta-sandwich fold with an immunoglobulin-like structure, ligand-binding properties, comparisons of CBM structures and topologies, docking simulations, overview [Liu 2007a]
Molecular weight in Rhizopus arrhizus: 61000 Da (x * 61000, enzyme form GI, SDS-PAGE) [Abe 1985]; 70000 Da (x * 70000, enzyme form GII, SDS-PAGE) [Abe 1985]; 78000 Da (x * 78000, enzyme form GIII, SDS-PAGE) [Abe 1985]; 48000 Da (glucoamylase I, approach to equilibrium method, gel filtration) [Manjunath 1983]; 100000 Da (glycoamylase I, density gradient ultracentrifugation) [Manjunath 1983]; 56000 Da (gel filtration) [Yamasaki 1991]; 61000 Da (1 * 61000, SDS-PAGE) [Yamasaki 1991]
pH optimum in Rhizopus arrhizus: 5 [Yamasaki 1991]; 4.6 (assay at) [Shiraga 2004]; 6 (assay at) [Fukuda 2008]; 5.5 (AmyC, pH profile, overview) [Mertens 2010]; 6 (AmyD, pH profile, overview) [Mertens 2010]
pH range in Rhizopus arrhizus: 4.5-5 [Kumar 2009]
Temperature optimum in Rhizopus arrhizus: 50 °C [Yamasaki 1991]; 30 °C (assay at) [Shiraga 2004]; 37 °C (assay at) [Fukuda 2008]; 50 °C (AmyC) [Mertens 2010]; 50 °C (AmyD) [Mertens 2010]
pH stability in Rhizopus arrhizus: 4-8.5 (40°C, 30 min, stable) [Abe 1985]; 4-7 (30°C, 20 h, stable) [Yamasaki 1991]; 3-8 (30 min, purified recombinant AmyC, 70% of maximal activity at pH 3.0, 85% at pH 8.0, profile overview) [Mertens 2010]; 3.5-8 (30 min, purified recombinant AmyD, 70% of maximal activity at pH 3.5, 85% at pH 8.0, inactive at pH 3.0, profile overview) [Mertens 2010]
Thermal stability in Rhizopus arrhizus: 45 °C (pH 4.5, 10 min, quite stable up to) [Abe 1985]; 40 °C (15 min, stable up to) [Yamasaki 1991]; 40 °C (30 min, purified recombinant AmyC and AmyD, completely stable, rapid inactivation above) [Mertens 2010]; 50 °C (30 min, inactivation of both purified recombinant AmyC and AmyD) [Mertens 2010]
Crystal structure in Rhizopus arrhizus: in complex with alpha-(1,6)-linked isomaltotriose and isomaltotetraose at 1.2 and 1.3 A resolution, respectively. Site II binding is observed in both complexes, while site I binding is only found in the isomaltotetraose complex. Hence, site II acts as the recognition binding site for carbohydrate and site I accommodates site II to bind isomaltotetraose. Site I participates in sugar binding only when the number of glucosyl units of oligosaccharides is more than three [Chu 2014]
Cloning in Rhizopus arrhizus: construction of combinatorial library of starch-binding domain of the enzyme, expression in Escherichia coli strain DH5alpha, screening of clones with enhanced activity by yeast display method using Saccharomyces cerevisiae strain MT8-1, overview [Shiraga 2004]; expression in Saccharomyces cerevisiae strain MT8-1 on the cell surface, subcloning in Escherichia coli [Fukuda 2008]; expression of the enzyme's isolated carbohydrate-binding module CBM21 in Escherichia coli strain BL21 [Liu 2007a]; expressed in Saccharomyces cerevisiae [Kotaka 2008]; expression in Saccharomyces cerevisiae [Kumar 2009]; genes amyC and amyD, expression in Pichia pastoris strain X33 [Mertens 2010]
Purification in Rhizopus arrhizus: 3 enzyme forms: GI, GII and GIII [Abe 1985]; recombinant AmyC and AmyD from Pichia pastoris strain X33 culture supernatant by affinity chromatography, the recombinant enzymes are deglycosylated with endoglycosidase H and PNGase F [Mertens 2010]
Application in Rhizopus arrhizus: industry (the enzyme is useful in industrial applications as glycoside hydrolase) [Chou 2006]; industry (Rhizopus enzymes are useful in industrial applications) [Norouzian 2005]; industry (improvement in enzymatic desizing of starched cotton cloth using yeast codisplaying glucoamylase and cellulose-binding domain, overview) [Fukuda 2008]; biofuel production (the sake yeast strains constructed in this study are expected to produce bioethanol from starchy materials such as corn. Furthermore, to improve the efficiency of hydrolysis, a combination of sake yeast and various enzymes that cleave alpha-glucoside bonds shall be used) [Kotaka 2008]; food industry (ethanol production, production of sugars) [Kumar 2009]; energy production (design of a bioanode that directly utilizes starch as a fuel in an enzymatic biofuel cell. The enzymatic fuel cell is based on three enzymes (alpha-amylase, glucoamylase and glucose oxidase). The carbon paste electrode containing these three enzymes and tetrathiafulvalene can both saccharize and oxidize starchy biomass. In cyclic voltammetry, catalytic currents are successfully observed with both glucose and starchy white rice used as a substrate. A membraneless white rice/O2 biofuel cell is assembled and the electrochemical performance is evaluated. The three-enzyme-based electrode is used as a bioanode and an immobilized bilirubin oxidase (derived from Myrothecium verrucaria) electrode is used as a biocathode. The biofuel cell deliveres an open circuit voltage of 0.522 V and power density of up to 0.099 mW/cm) [Yamamoto 2013]
Names used in Rhizopus arrhizus: GA [Chou 2006, Norouzian 2005]; glucoamylase [Chou 2006, Norouzian 2005, Shiraga 2004, Fukuda 2008, Liu 2007a, Kotaka 2008, Kumar 2009, Yamada 2009, Mertens 2010, Yamamoto 2013]; the enzyme belongs to the glycohydrolase family 21 [Chou 2006]; amyloglucosidase [Norouzian 2005, Mertens 2010]; gamma-amylase [Norouzian 2005]; the enzyme belongs to the family 15 glycoside hydrolase [Fukuda 2008]; the enzyme belongs to the carbohydrate-binding module family 21 [Liu 2007a]; alpha-1,4-glucan glucohydrolase [Mertens 2010]; AmyC [Mertens 2010]; AmyD [Mertens 2010]; AmyA [Chu 2014]; GluR [Yamamoto 2013]

Protein in Homo sapiens: studied in [Chen 2007a, Mohan 2007, Choubdar 2008, Rossi 2006, Ao 2007, Nasi 2007, Liu 2007b, Quezada-Calvillo 2008, Meng 2013]; MGAM (O43451) [Sim 2008, Roy 2014]
Natural substrates and products in Homo sapiens: the key intestinal enzyme involved in the breakdown of glucose oligosaccharides in the small intestine [Chen 2007a]; key intestinal enzymes involved in the breakdown of glucose [Choubdar 2008]; starch + H2O -> D-glucose + ? (the enzyme is responsible for the final step of mammalian starch digestion leading to the release of D-glucose) [Rossi 2006]; starch + H2O -> D-glucose + ? (one of the two enzymes responsible for catalyzing the last glucose-releasing step in starch digestion) [Sim 2008]; starch + H2O -> D-glucose + ? (one of the key intestinal enzymes involved in the breakdown of glucose oligosaccharides in the small intestine) [Nasi 2007]; starch + H2O -> beta-D-glucose + ? (one of the key intestinal enzymes involved in the breakdown of glucose oligosaccharides in the small intestine) [Liu 2007b]; analysis of the basic catalytic properties of the N-terminal subunit of MGAM (ntMGAM) on the hydrolysis of glucan substrates and compared it with those of human native MGAM [Quezada-Calvillo 2008]
Substrates and products in Homo sapiens: maltose + H2O -> 2 D-glucose [Chen 2007a, Ao 2007, Nasi 2007]; 4-nitrophenyl alpha-D-glucopyranoside + H2O -> 4-nitrophenol + D-glucose [Mohan 2007]; 4-nitrophenyl beta-D-glucoside + H2O -> 4-nitrophenol + beta-D-glucose [Choubdar 2008]; 4-nitrophenyl D-glucose -> 4-nitrophenol + D-glucose [Rossi 2006]; starch + H2O -> D-glucose + ? [Rossi 2006, Sim 2008, Nasi 2007]; starch + H2O -> ? (recombinant N-terminal subunit of human small intestinal maltase-glucoamylase is used to explore digestion of native starches from different botanical sources, e.g. normal and waxy maize, wheat, potato, pea, banana, and tapioca starches, and high-amylose maize starch with 50-70% amylose, substrate specificity, overview) [Ao 2007]; dextrin + 6 H2O -> 7 D-glucose (a mixture of shorter linear and branched dextrin chains is hydrolyzed at the nonreducing ends into glucose) [Sim 2008]; structure of the N-terminal catalytic subunit and the active site, and basis of inhibition and substrate specificity, overview, the catalytic subunit shows higher affinity for longer maltose oligosaccharides [Sim 2008]; 4-nitrophenyl-D-glucopyranoside + H2O -> 4-nitrophenol + D-glucose [Nasi 2007]; 4-nitrophenyl beta-D-glucopyranoside + H2O -> 4-nitrophenol + beta-D-glucose [Liu 2007b]; starch + H2O -> beta-D-glucose + ? [Liu 2007b]; alpha-limit dextrin + H2O -> ? [Quezada-Calvillo 2008]; maltodextrin + H2O -> ? (corn maltodextrin) [Quezada-Calvillo 2008]; maltopentaose + H2O -> ? [Quezada-Calvillo 2008]; maltose + H2O -> ? [Quezada-Calvillo 2008]; maltotetraose + H2O -> ? [Quezada-Calvillo 2008]; maltotriose + H2O -> ? [Quezada-Calvillo 2008]; starch + H2O -> ? [Quezada-Calvillo 2008]
Inhibitors (-) in Homo sapiens: (2S,3S,4S)-1-[(2S,3S,4S)-4-carboxy-2,3,4-trihydroxybutyl]-3,4-dihydroxy-2-methoxytetrahydrothiophenium (a salacinol derivative, salacinol is a sulfonium ion with an internal sulfate counterion, synthesis of a compound with the D-arabinitol configuration in the heterocyclic ring displayed by salacinol, overview) [Chen 2007a]; 5-(1,4-dideoxy-1,4-episulfoniumylidene-D-arabinitol)-5-deoxy-D-ribonate inner salt [Chen 2007a]; 5-(1,4-dideoxy-1,4-episulfoniumylidene-L-arabinitol)-5-deoxy-D-ribonate inner salt [Chen 2007a]; blintol [Chen 2007a, Nasi 2007]; ghavamiol [Chen 2007a]; kotalanol [Chen 2007a]; salacinol [Chen 2007a, Mohan 2007]; 1,4-dideoxy-1,4-[(1-butyl)-(R)-episulfoniumylidene]-D-arabinitol chloride [Mohan 2007]; 1,4-dideoxy-1,4-[(1-hexyl)-(R)-episulfoniumylidene]-D-arabinitol chloride [Mohan 2007]; 1,4-dideoxy-1,4-[(1-octadecyl)-(R)-episulfoniumylidene]-D-arabinitol chloride [Mohan 2007]; 1,4-dideoxy-1,4-[(1-octyl)-(R)-episulfoniumylidene]-D-arabinitol chloride [Mohan 2007]; 1,4-dideoxy-1,4-[(1-tetradecyl)-(R)-episulfoniumylidene]-D-arabinitol chloride [Mohan 2007]; 1,4-dideoxy-1,4-[(1-tetradecyl)-(R)-episulfoniumylidene]-D-arabinitol triflate [Mohan 2007]; 1,4-dideoxy-1,4-[[1-(3-methyl)-butyl]-(R)-episulfoniumylidene]-D-arabinitol chloride [Mohan 2007]; 1,4-dideoxy-1,4-[[1-(6-ethoxy)-hexyl]-(R)-episulfoniumylidene]-D-arabinitol chloride [Mohan 2007]; 1,4-dideoxy-1,4-[[1-(9-methoxy)-nonyl]-(R)-episulfoniumylidene]-D-arabinitol chloride [Mohan 2007]; 1-deoxynojirimycin [Mohan 2007]; N-(7-oxadecyl)-1-deoxynojirimycin [Mohan 2007]; N-butyl-deoxynojirimycin [Mohan 2007]; N-decyl-deoxynojirimycin [Mohan 2007]; N-methyl-deoxynojirimycin [Mohan 2007]; 2-deoxy-1-ene-salacinol (synthesis, overview) [Choubdar 2008]; 2-deoxy-2-fluorosalacinol (synthesis, overview) [Choubdar 2008]; salacinol (a naturally occurring glycosidase inhibitor isolated from roots and stems of a Sri Lankan plant, Salacia reticulata, the OH group on C-2 of salacinol is critical as a hydrogen-bond donor with functional groups in the active site of the enzyme) [Choubdar 2008]; acarbose (a salacinol derivative, inhibition of the isolated recombinant N-terminal catalytic domain) [Rossi 2006]; kotalanol (a salacinol derivative, inhibition of the isolated recombinant N-terminal catalytic domain) [Rossi 2006]; miglitol (a salacinol derivative, inhibition of the isolated recombinant N-terminal catalytic domain) [Rossi 2006]; salacinol (isolated from Salacia reticulata, a plant native to Sri Lanka and India that has been used in the Ayurvedic system of medicine for the treatment of diabetes, inhibition of the isolated recombinant N-terminal catalytic domain) [Rossi 2006]
Inhibitors (-) in Homo sapiens: acarbose (bound to the active site primarily through side-chain interactions with its acarvosine unit, almost no interactions with its glycone rings, binding structure, overview) [Sim 2008]; structure of the N-terminal catalytic subunit and basis of inhibition and substrate specificity [Sim 2008]; 1,4-dideoxy-1,4-[[(2S,3S,4R,5R)-2,4,5,6-tetrahydroxy-3-(sulfooxy)hexyl]-(R)-epi-seleniumylidene]-D-arabinitol inner salt [Nasi 2007]; 1,4-dideoxy-1,4-[[(2S,3S,4R,5R)-2,4,5,6-tetrahydroxy-3-(sulfooxy)hexyl]-(R)-epi-sulfoniumylidene]-D-arabinitol inner salt [Nasi 2007]; 1,4-dideoxy-1,4-[[(2S,3S,4R,5R)-2,4,5,6-tetrahydroxy-3-(sulfooxy)hexyl]-(S)-epi-seleniumylidene]-D-arabinitol inner salt [Nasi 2007]; acarbose [Nasi 2007]; kotalanol (natural inhibitor isolated from the roots and stems of the plant Salacia reticulata) [Nasi 2007]; structure-activity relationship and stereochemistry of inhibitors, synthesis of chain-extended sulfonium and selenonium salts of 1,4-anhydro-4-thio- or 4-seleno-D-arabinitol, analogues of the naturally occurring glycosidase inhibitor salacinol, by nucleophilic attack at the least hindered carbon atom of 4,6-O-benzylidene-2,5-di-O-p-methoxybenzyl-D-mannitol-1,3-cyclic sulfate by 2,3,5-tri-O-p-methoxybenzyl-1,4-anhydro-4-thio-or 4-seleno-D-arabinitol, giving the sulfonium and selenonium sulfates, respectively, and subsequent deprotection with trifluoroacetic acid, the extended polyhydroxylated aliphatic side chain is incorporated while maintaining the stereochemistry of C-2' and C-3' of salacinol or blintol, overview [Nasi 2007]; salacinol (natural inhibitor isolated from the roots and stems of the plant Salacia reticulata) [Nasi 2007]; (2S,3S,4R,5R)-1-((1S,2R,3S,4S)-3,4-dihydroxy-2-(hydroxymethyl)tetrahydro-1H-selenophenium-1-yl)-2,4,5,7-tetrahydroxyheptan-3-yl sulfate (a structure analogue of salacinol, synthesis, overview) [Liu 2007b]; (2S,3S,4R,5R)-1-((1S,2R,3S,4S)-3,4-dihydroxy-2-(hydroxymethyl)tetrahydro-1H-thiophenium-1-yl)-2,4,5,7-tetrahydroxyheptan-3-yl sulfate (a structure analogue of salacinol, synthesis, overview) [Liu 2007b]; 1,4-dideoxy-1,4-[[(2S,3R,4R,5S)-2,4,5,6-tetrahydroxy-3-(sulfoxy)hexyl]episelenoniumylidene]-D-arabinitol (a structure analogue of salacinol, synthesis, overview) [Liu 2007b]; 1,4-dideoxy-1,4-[[(2S,3R,4R,5S)-2,4,5,6-tetrahydroxy-3-(sulfoxy)hexyl]episulfoniumylidene]-D-arabinitol (a structure analogue of salacinol, synthesis, overview) [Liu 2007b]; 1,4-dideoxy-1,4-[[(2S,3R,4R,5S)-2,4,5,6-tetrahydroxy-3-(sulfoxy)hexyl]iminonium]-D-arabinitol (a structure analogue of salacinol, synthesis, overview) [Liu 2007b]
Inhibitors (-) in Homo sapiens: 1,4-dideoxy-1,4-[[(2S,3S,4R,5S)-2,4,5,6-tetrahydroxy-3-(sulfoxy)hexyl]episelenoniumylidene]-D-arabinitol (a structure analogue of salacinol, synthesis, overview) [Liu 2007b]; 1,4-dideoxy-1,4-[[(2S,3S,4R,5S)-2,4,5,6-tetrahydroxy-3-(sulfoxy)hexyl]episulfoniumylidene]-D-arabinitol (a structure analogue of salacinol, synthesis, overview) [Liu 2007b]; 1,4-dideoxy-1,4-[[(2S,3S,4R,5S)-2,4,5,6-tetrahydroxy-3-(sulfoxy)hexyl]iminonium]-D-arabinitol (a structure analogue of salacinol, synthesis, overview) [Liu 2007b]; blintol (a selenium analogue of salacinol, is very effective in controlling blood glucose levels in rats after a carbohydrate meal, thus providing a lead candidate for the treatment of type 2 diabetes, synthesis, overview) [Liu 2007b]; kotalanol (isolated from the roots and stems of the plant Salacia reticulata, contains an intriguing inner-salt sulfonium-sulfate structure, inhibition of glucosidases by salacinol and kotalanol is due to their ability to mimic both the shape and charge of the oxacarbenium-ion-like transition state involved in the enzymatic reactions) [Liu 2007b]; ghavamiol, a nitrogen analogue of salacinol, is inactive as inhibitor [Liu 2007b]; salacinol (isolated from the roots and stems of the plant Salacia reticulata, contains an intriguing inner-salt sulfonium-sulfate structure, inhibition of glucosidases by salacinol is due to their ability to mimic both the shape and charge of the oxacarbenium-ion-like transition state involved in the enzymatic reactions, the compound is capable of attenuating the spike in blood glucose levels) [Liu 2007b]; acarbose (inhibitory effect is 2 orders of magnitude higher for ntMGAM than for native MGAM) [Quezada-Calvillo 2008]; maltose [Quezada-Calvillo 2008]; maltotetraose [Quezada-Calvillo 2008]; maltotriose [Quezada-Calvillo 2008]; myricetin (potent inhibitor with high binding affinity for both N- and C-terminals of the enzyme. Molecular dynamics reveal that myricetin interacts in its stretched conformation through water-mediated interactions with the C-terminus and by normal hydrogen bonding with the N-terminus. Residue W1369 of the extended 21 amino acid residue helical loop of C-terminal plays a major role in myricetin binding) [Roy 2014]; acarviostatin 103 (component isolated from Streptomyces sp. strain PW638, also inhibitory to alpha-amylase, EC 3.2.1.1) [Meng 2013]

References:
[Abe 1985] Abe, J.I.; Nagano, H.; Hizukuri, S. Kinetic and structural properties of the three forms of glucoamylase of Rhizopus delemar (1985), J. Appl. Biochem., 7, 235-247.
[Manjunath 1983] Manjunath, P.; Shenoy, B.C.; Raghavendra Roa, M.R. Fungal glucoamylases (1983), J. Appl. Biochem., 5, 235-260.
[Yamasaki 1991] Yamasaki, Y.; Konno, H. Purification and properties of glucoamylase from Mucor javanicus (1991), Agric. Biol. Chem., 55, 2429-2430.
[Chou 2006] Chou, W.I.; Pai, T.W.; Liu, S.H.; Hsiung, B.K.; Chang, M.D. The family 21 carbohydrate-binding module of glucoamylase from Rhizopus oryzae consists of two sites playing distinct roles in ligand binding (2006), Biochem. J., 396, 469-477.
[Norouzian 2005] Norouzian, D.; Akbarzadeh, A.; Scharer, J.M.; Moo Young, M. Fungal glucoamylases (2005), Biotechnol. Adv., 24, 80-85.
[Shiraga 2004] Shiraga, S.; Kawakami, M.; Ueda, M. Construction of combinatorial library of starch-binding domain of Rhizopus oryzae glucoamylase and screening of clones with enhanced activity by yeast display method (2004), J. Mol. Catal. B, 28, 229-234.
[Fukuda 2008] Fukuda, T.; Kato-Murai, M.; Kuroda, K.; Ueda, M.; Suye, S. Improvement in enzymatic desizing of starched cotton cloth using yeast codisplaying glucoamylase and cellulose-binding domain (2008), Appl. Microbiol. Biotechnol., 77, 1225-1232.
[Liu 2007a] Liu, Y.N.; Lai, Y.T.; Chou, W.I.; Chang, M.D.; Lyu, P.C. Solution structure of family 21 carbohydrate-binding module from Rhizopus oryzae glucoamylase (2007), Biochem. J., 403, 21-30.
[Chen 2007a] Chen, W.; Sim, L.; Rose, D.R.; Pinto, B.M. Synthesis of analogues of salacinol containing a carboxylate inner salt and their inhibitory activities against human maltase glucoamylase (2007), Carbohydr. Res., 342, 1661-1667.
[Mohan 2007] Mohan, S.; Sim, L.; Rose, D.R.; Pinto, B.M. Synthesis of S-alkylated sulfonium-ions and their glucosidase inhibitory activities against recombinant human maltase glucoamylase (2007), Carbohydr. Res., 342, 901-912.
[Choubdar 2008] Choubdar, N.; Sim, L.; Rose, D.R.; Pinto, B.M. Synthesis of 2-deoxy-2-fluoro and 1,2-ene derivatives of the naturally occurring glycosidase inhibitor, salacinol, and their inhibitory activities against recombinant human maltase glucoamylase (2008), Carbohydr. Res., 343, 951-956.
[Rossi 2006] Rossi, E.J.; Sim, L.; Kuntz, D.A.; Hahn, D.; Johnston, B.D.; Ghavami, A.; Szczepina, M.G.; Kumar, N.S.; Sterchi, E.E.; Nichols, B.L.; Pinto, B.M.; Rose, D.R. Inhibition of recombinant human maltase glucoamylase by salacinol and derivatives (2006), FEBS J., 273, 2673-2683.
[Ao 2007] Ao, Z.; Quezada-Calvillo, R.; Sim, L.; Nichols, B.L.; Rose, D.R.; Sterchi, E.E.; Hamaker, B.R. Evidence of native starch degradation with human small intestinal maltase-glucoamylase (recombinant) (2007), FEBS Lett., 581, 2381-2388.
[Sim 2008] Sim, L.; Quezada-Calvillo, R.; Sterchi, E.E.; Nichols, B.L.; Rose, D.R. Human intestinal maltase-glucoamylase: crystal structure of the N-terminal catalytic subunit and basis of inhibition and substrate specificity (2008), J. Mol. Biol., 375, 782-792.
[Nasi 2007] Nasi, R.; Sim, L.; Rose, D.R.; Pinto, B.M. New chain-extended analogues of salacinol and blintol and their glycosidase inhibitory activities. Mapping the active-site requirements of human maltase glucoamylase (2007), J. Org. Chem., 72, 180-186.
[Liu 2007b] Liu, H.; Nasi, R.; Jayakanthan, K.; Sim, L.; Heipel, H.; Rose, D.R.; Pinto, B.M. New synthetic routes to chain-extended selenium, sulfur, and nitrogen analogues of the naturally occurring glucosidase inhibitor salacinol and their inhibitory activities against recombinant human maltase glucoamylase (2007), J. Org. Chem., 72, 6562-6572.
[Kotaka 2008] Kotaka, A.; Sahara, H.; Hata, Y.; Abe, Y.; Kondo, A.; Kato-Murai, M.; Kuroda, K.; Ueda, M. Efficient and direct fermentation of starch to ethanol by sake yeast strains displaying fungal glucoamylases (2008), Biosci. Biotechnol. Biochem., 72, 1376-1379.
[Quezada-Calvillo 2008] Quezada-Calvillo, R.; Sim, L.; Ao, Z.; Hamaker, B.R.; Quaroni, A.; Brayer, G.D.; Sterchi, E.E.; Robayo-Torres, C.C.; Rose, D.R.; Nichols, B.L. Luminal starch substrate "brake" on maltase-glucoamylase activity is located within the glucoamylase subunit (2008), J. Nutr., 138, 685-692.
[Kumar 2009] Kumar, P.; Satyanarayana, T. Microbial glucoamylases: characteristics and applications (2009), Crit. Rev. Biotechnol., 29, 225-255.
[Yamada 2009] Yamada, R.; Bito, Y.; Adachi, T.; Tanaka, T.; Ogino, C.; Fukuda, H.; Kondo, A. Efficient production of ethanol from raw starch by a mated diploid Saccharomyces cerevisiae with integrated alpha-amylase and glucoamylase genes (2009), Enzyme Microb. Technol., 44, 344-349.
[Mertens 2010] Mertens, J.A.; Braker, J.D.; Jordan, D.B. Catalytic properties of two Rhizopus oryzae 99-880 glucoamylase enzymes without starch binding domains expressed in Pichia pastoris (2010), Appl. Biochem. Biotechnol., 162, 2197-2213.
[Roy 2014] Roy, D.; Kumar, V.; Acharya, K.K.; Thirumurugan, K. Probing the binding of Syzygium-derived alpha-glucosidase inhibitors with N- and C-terminal human maltase glucoamylase by docking and molecular dynamics simulation (2014), Appl. Biochem. Biotechnol., 172, 102-114.
[Meng 2013] Meng, P.; Xie, C.; Geng, P.; Qi, X.; Zheng, F.; Bai, F. Inhibitory effect of components from Streptomyces species on alpha-glucosidase and alpha-amilase of different origin (2013), Prikl. Biokhim. Mikrobiol., 49, 181-189.
[Chu 2014] Chu, C.; Li, K.; Lin, S.; Chang, M.; Jiang, T.; Sun, Y. Crystal structures of starch binding domain from Rhizopus oryzae glucoamylase in complex with isomaltooligosaccharide: Insights into polysaccharide binding mechanism of CBM21 family (2014), Proteins, 82, 1079-1085.
[Yamamoto 2013] Yamamoto, K.; Matsumoto, T.; Shimada, S.; Tanaka, T.; Kondo, A. Starchy biomass-powered enzymatic biofuel cell based on amylases and glucose oxidase multi-immobilized bioanode (2013), New Biotechnol., 30, 531-535 .